# serum resistance protein
KEGG ortholog K12683
Symbol: brkA

Pathways:
* Pertussis (map05133)
